BCL11B (B-cell CLL/lymphoma 11B (zinc finger protein))
Signalling relations curated in SPIKE. Organism: Homo sapiens.

- Interacts with: SUV39H1 [PMID 17245431]; HDAC3 (IP) [PMID 17245431]; HDAC1 [PMID 17245431]; HDAC2 [PMID 17245431]